GYG2 (glycogenin 2)
Signalling relations curated in SPIKE. Organism: Homo sapiens.

- Interacts with: GYS1 (IP) [PMID 16189514]; GYG1 (IP) [PMID 16189514]